pasireotide
Homo sapiens, Comparative Toxicogenomics Database, MeSH C517782

Pasireotide binds to protein:
- SSTR1, SSTR2, SSTR3, SSTR4, SSTR5 (PMID 16625840)

Interactions in context:
- pasireotide promotes the reaction [BMP2 protein results in increased expression of ID1 mRNA] (PMID 23137853)
- pasireotide promotes the reaction [BMP4 protein results in increased expression of ID1 mRNA] (PMID 23137853)
- pasireotide promotes the reaction [BMP6 protein results in increased expression of ID1 mRNA] (PMID 23137853)
- pasireotide promotes the reaction [BMP7 protein results in increased expression of ID1 mRNA] (PMID 23137853)
